ISCA1: pathway-derived functional interactions
Reactome functional interaction network. Organism: Homo sapiens.

- ISCA1 is acted on by [activation] HSCB.
- ISCA1 is acted on by [catalysis, shared input] FXN.
- ISCA1 is functionally linked, without direction, to [same complex] ISCA2.
- ISCA1 is functionally linked, without direction, to [shared input] GLRX5, ISCU, LYRM4, NFS1, SDHAF1, SDHAF3, SDHB.